Pathway figure: Putative pathway of polysaccharide biosynthesis in D
Paper: Construction of Yeast One-Hybrid Library of Dendrobium huoshanense and Screening of Potential Transcription Factors Regulating DhPMM Gene Expression. Jing Wu, et al. Biomolecules. 2025 Sep;15(9). PMC12467618, F7
Candidate Homo sapiens genes, from OCR of the figure and alias matching: GPI, MPI, GTS, GMDS

Caption: Putative pathway of polysaccharide biosynthesis in D. huoshanense. SPS: sucrose phosphate synthase, SUS: sucrose synthase, INV: invertase, HK: hexokinase, GPI: glucose-6-phosphate isomerase, MPI: mannose-6-phosphate isomerase, PGM: phosphoglucomutase, PMM: phosphomannomutase, GMPP: GDP-mannose pyrophosphorylase, GMDS: GDP-Mannose 4,6-Dehydratase, UGPase: UDP-Glc pyrophosphorylase, and GTs: glycosyl transferases
